Isoflavone biosynthetic pathway
Advances in synthesizing plant-derived isoflavones and their precursors with multiple pharmacological activities using engineered yeasts. Wenhui Niu, et al. Microb Cell Fact. 2025;24(NA). PMC11954244, F2

The isoflavone biosynthetic pathway. Byharnessing glucose as the primary substrate, engineered yeasts can employ theglycolysis, shikimate pathway, and MVA pathway to synthesize compounds likeL-Phe, L-Tyr, acetyl-CoA, and DMAPP. Through the introduction of a set ofheterologous isoflavone biosynthetic enzymes, a diverse array of isoflavonesand their essential precursors can be synthesized. This tailored isoflavonesynthetic pathway can convert yeast into an eco-friendly platform for theefficient production of isoflavones. G6P, glucose-6-phosphate; Ru5P, ribulose5-phosphate; F6P, fructose-6-phosphate; PEP, phosphoenolpyruvate; E4P,erythrose-4-phosphate; DAHP, 3-deoxy-D-arabino-2-heptulosonic acid 7-phosphate;EPSP, 5-enolpyruvyl-shikimate-3-phosphate; CHA, chorismic acid; PPA,prephenate; PPY, phenylpyruvate; HPP, para-hydroxy-phenylpyruvate;L-Phe, L-phenylalanine; L-Tyr, L-tyrosine; CA, cinnamic acid; p-HCA, p-coumaricacid; Pyr, pyruvate; Acetyl-CoA, acetyl coenzyme A; HMG-CoA, 3-hydroxy-3-methylglutaryl coenzyme A; MVA, mevalonic acid; IPP, isopentenyl diphosphate; DMAPP,dimethylallyl diphosphate; ARO1, pentafunctional aromatic protein; ARO2,chorismate synthase; ARO3, DAHP synthase; ARO4, DAHP synthase; ARO7, chorismatemutase; PHA2, prephenate dehydratase; tyrC, L-tyrosine prephenatedehydrogenase; ARO8, aromatic aminotransferase I; ARO10, phenylpyruvatedecarboxylase; PDC5, pyruvate decarboxylase; PAL, phenylalanine ammonia lyase;TAL, tyrosine ammonia lyase; C4H, cinnamate 4-hydroxylase; 4CL, 4-coumaroylcoenzyme A ligase; ACC1, acetyl coenzyme A carboxylase 1; CHS, chalconesynthase; CHR, chalcone reductase; CHI, chalcone isomerase; HID,2-hydroxyisoflavone dehydratase; 2-HIS, 2-hydroxyisoflavone synthase; IFS,isoflavone synthase; CPR, cytochrome P450 reductase; I4’OMT, isoflavone 4’-O-methoxytransferase; UGT, UDP-sugar-glycosyltransferase; I2’H, isoflavone 2’-hydroxylase; I3’H, isoflavone 3’-hydroxylase; IFR,isoflavone reductase; VR, vestitone reductase; PTS, pterocarpan synthase

Text mining of the figure suggests these Homo sapiens genes: PPY, ID2, KLHL27, PTS
